Variant: MSTN mutation
KEGG variant 2660v1, Homo sapiens
Type: Loss of function
Gene: MSTN  growth/differentiation factor 8 preproprotein

Variations:
mutations; OmimVar: 601788

Networks:
TGFB signaling (nt06507)

Diseases:
Muscle hypertrophy (H02452)

References:
Harradine KA and Akhurst RJ. Mutations of TGFbeta signaling molecules in human disease. Ann Med 38:403-14 (2006) doi:10.1080/07853890600919911
